Recon3D: CoA catabolism
Organism: Homo sapiens
6 reactions and 11 genes.

1. Lysosomal Acid Phosphorylase (CoA), EC 3.1.3.2
   H2O + CoA => Orthophosphate + Dephospho Coenzyme A  (lysosome)
   Genes: ACP2 or ACP3 or ACP6 or ACP5
   Evidence: PMID 11923312, 11994049
   Note: IT. human enzymes overexpressed on E.coli, Pig Liver

2. Phosphatase (Pan4P), EC 3.1.3.-
   H2O + Pantetheine 4-Phosphate => Orthophosphate + Pantetheine  (cytosol)
   Evidence: PMID 11923312
   Note: IT. human enzymes overexpressed on E.coli

3. (R)-Pantetheine Amidohydrolase, EC 3.5.1.92
   H2O + Pantetheine => (R)-Pantothenate + Cysteamine  (cytosol)
   Genes: (VNN1 and VNN2 and VNN3P) or (VNN1 and VNN2 and VNN3P) or (VNN1 and VNN2 and VNN3P) or (VNN1 and VNN3P and VNN2) or (VNN2 and VNN1 and VNN3P) or (VNN1 and VNN3P and VNN2)
   Evidence: PMID 10567687, 11491533
   Note: EC 3.5.1- KEGG RXN R02973 RM

4. ATP:Pantothenate 4-Phosphotransferase, EC 2.7.1.33
   ATP + N-[(R)-Pantothenoyl]-L-Cysteinate <=> H+ + ADP + N-((R)-4-Phosphopantothenoyl)-L-Cysteine  (cytosol)
   Genes: PANK3 or PANK2 or PANK1 or PANK4
   Evidence: PMID 10625688, 13630913, 15105273, 15659606, 16040613

5. ATP:Pantothenate 4-Phosphotransferase, EC 2.7.1.33
   ATP + N-[(R)-Pantothenoyl]-L-Cysteinate <=> H+ + ADP + N-((R)-4-Phosphopantothenoyl)-L-Cysteine  (mitochondrion)
   Genes: PANK3 or PANK2 or PANK1 or PANK4
   Evidence: PMID 10625688, 13630913, 15105273, 15659606, 16040613

6. Lysosomal Acid Phosphorylase (CoA)
   H2O + CoA => Orthophosphate + Dephospho Coenzyme A  (extracellular space)